A KEGG ortholog group

## Reactions catalysed
* Citrate <=> Isocitrate (R01324)
* Citrate <=> cis-Aconitate + H2O (R01325)
* Isocitrate <=> cis-Aconitate + H2O (R01900)

## Pathways
* Citrate cycle (TCA cycle) (map00020)
* Glyoxylate and dicarboxylate metabolism (map00630)
* Carbon fixation pathways in prokaryotes (map00720)
* Metabolic pathways (map01100)
* Biosynthesis of secondary metabolites (map01110)
* Microbial metabolism in diverse environments (map01120)
* Carbon metabolism (map01200)
* 2-Oxocarboxylic acid metabolism (map01210)
* Biosynthesis of amino acids (map01230)

## Modules
* Citrate cycle (TCA cycle, Krebs cycle) (M00009)
* Citrate cycle, first carbon oxidation, oxaloacetate => 2-oxoglutarate (M00010)
* Glyoxylate cycle (M00012)

## Diseases
* Optic atrophy (H01020)
* Infantile cerebellar-retinal degeneration (H02113)

## Functional classification
* Enzymes > 4. Lyases > 4.2  Carbon-oxygen lyases > 4.2.1  Hydro-lyases > 4.2.1.3  this ortholog
* Enzymes of 2-oxocarboxylic acid metabolism [br01601.html] > 2-Oxoacid chain elongation

The ortholog described above: aconitate hydratase
KEGG ortholog K01681
Symbol: ACO
EC: 4.2.1.3

## Genes in model organisms
* Homo sapiens (human): ACO1, ACO2
* Mus musculus (house mouse): Aco1, Aco2
* Drosophila melanogaster (fruit fly): mAcon2, Irp-1A, Irp-1B, mAcon1
* Caenorhabditis elegans (nematode): aco-2, aco-1
* Saccharomyces cerevisiae (budding yeast): ACO1
* Arabidopsis thaliana (thale cress): ACO3, ACO2, ACO1
* Bacillus subtilis subsp. subtilis 168: citB
* Rattus norvegicus (rat): Aco1, Aco2
* Danio rerio (zebrafish): aco2, aco1
* Schizosaccharomyces pombe (fission yeast): aco1
* Oryza sativa japonica (Japanese rice): 4331547, 4340833, 9270306
* Mycobacterium tuberculosis H37Rv: acn
* Pseudomonas aeruginosa PAO1: acnA

## Cross-references
* COG: COG1048
* GO: 0003994

## References
* Philpott CC et al. Sequence and expression of the murine iron-responsive element binding protein. Nucleic Acids Res 19:6333 (1991) PMID:1956798
